Troglitazone (part 1 of 2)
Mus musculus, Comparative Toxicogenomics Database, MeSH D000077288

Troglitazone results in decreased expression of mRNA:
- Aasdh, Abca3, Abca8a, Abcc9, Abcf1, Abcg8, Abi2, Ablim1, Acin1, Ackr3, Acot1, Acsl3, ACSM2A, Actr1b, Acvr2b, Adcy10, Adcy9, Adh6-ps1, Adnp2, Adrb1, Afap1, Afap1l1, Afdn, Aff4, Afg2a, Agfg1, Ago1, Ago2, Agpat3, Agtr1a, Ak4, Akap13, Alcam, Aldh2, Alkbh8, Amdhd1, Ammecr1l, Amotl1, Angptl2, Angptl4, Ankhd1, Ankrd11, Ankrd12, Ankrd17, Ankrd33b, Ankzf1, Anp32b, Antxr1, Anxa11, Ap3b1, Apbb2, Apc, Aplnr, Apoa4, Appl2, Arap1, Arap2, Arhgap12, Arhgap24, Arhgap26, Arhgap29, Arhgap35, Arhgap6, Arhgef12, Arhgef15, Arid1a, Arid1b, Arid2, Arid4a, Armc8, Arrdc2, Arrdc3, Arvcf, Asap1, Asap2, Asb10, Ash1l, Asxl1, Asxl2, Atad2b, Atf4, Atf6, Atf7ip, Atg2a, Atg2b, Atl2, Atm, Atmin, Atn1, Atp6v0a1, Atp7a, Atrx, Atxn2, Atxn7, B3galt1, Bace1, Bach2, Baz2b, Bcar1, Bcas3, Bcl2l11, Bcl7a, Bclaf1, Bco1, Bdp1, Bend7, Bgn, Bicc1, Bicral, Bik, Bltp3a, Bmf, Bmpr2, BOD1L1, Bpnt2, Bptf, Braf, Brap, Brd1, Brd3, Brd4, Brd8, Brpf1, Brwd3, Btbd7, C16ORF90, C1ORF198, C1ORF210, C1ORF50, C1ORF54, Ca8, Cables1, Cadm1, Calcoco1, Camk1d, Cand1, Caprin2, Cask, Cbfa2t3, Cbl, Cblc, Cbll1, Cbx5, Cc2d1a, Ccar1, Ccnt2, Cd47, Cd93, Cdc14b, Cdc42ep4 (PMID 28973697)
- Cdc5l, Cdc73, Cdip1, Cdk12, Cdk13, Cdk19, Cds2, Ceacam1, Celf1, Cemip2, Cep104, Cep120, Cep170b, Cep68, Chd1, Chd2, Chd3, Chd7, Chd8, Chd9, Ciart, Cipc, Cirbp, Ciz1, Clasp1, Clasp2, Clcc1, Cldn1, Clec2h, Clmn, Cmip, Cnnm3, Cnot1, Cnot2, Cnot3, Cnot4, Cnot6l, Cnppd1, Coa7, Coa8, Col14a1, Col18a1, Col27a1, Col4a2, Coro1c, Cpd, Cpeb1, Cpeb2, Cpeb3, Cpsf1, Cpsf4l, Cpt1a, Cramp1, Creb1, Crebbp, Crebrf, Crebzf, Crtc2, Crtc3, Crybg1, Csnk1e, Csnk1g3, Csnk2a2, Csrnp1, Cstf2t, Ctdp1, Ctdsp1, Ctdsp2, Ctnnd1, Cuedc1, Cul3, Cux1, Cwc22, Cwc27, Cwf19l1, Cyp2u1, Daam1, Daglb, Dapk1, Dcaf5, Dcaf6, Dcaf7, Dcbld1, Dcp2, Dcun1d1, Ddi2, Ddit3, Ddx1, Ddx17, Ddx46, Ddx49, Ddx6, Dennd1b, Dennd5b, Depp1, Deptor, Dhx16, Dhx35, Dhx36, Dhx9, Diaph2, Dio2, Dixdc1, Dlc1, Dmap1, Dmtf1, Dnai1, Dnajc14, Dnajc28, Dnmbp, Dnmt1, Dnmt3a, Dpysl2, Drosha, Dsc2, Dsg2, Dusp7, Dyrk1a, Dyrk2, Dyrk3, Ebf1, Ece1, Ednrb, Efna5, Ehbp1, Ehbp1l1, Eif3a, Eif4ebp2, Elf1, Elk4, Elovl6, Emsy, Enho, Enpp1, Enpp3, Ep400, Epas1, Epb41, Epc1, Epn2, Erbb3, Erlec1, Ern1, Errfi1, Esf1, Esrp2, Etnppl, Etv6, Ewsr1, Exoc4 (PMID 28973697)
- F2r, Fads2, Fam149b, Fam168a, Fam193a, Fam20a, Fam76a, Fbln5, Fbrs, Fbrsl1, Fbxl20, Fbxl7, Fbxo21, Fbxo30, Fbxo42, Fbxw7, Fer, Fgd5, Fgd6, Fgf21, Fgfr2, Fhdc1, Fhip2a, Fhip2b, Fip1l1, Fktn, Flcn, Flt1, Flt4, Foxj3, Foxk1, Foxn2, Foxn3, Foxo1, Foxo3, Foxp1, Foxp4, Frmd4b, Fubp1, Fundc2, Furin, Fus, Fxr1, Fyco1, Fzd7, Fzd8, Gab1, Gabarapl1, Gabpb1, Gas1, Gatad2a, Gatad2b, Gcn1, Gga3, Gigyf2, Glce, Glg1, Glt28d2, Gmps, Gna12, Gna13, Gnaq, Gns, Golga3, Golga4, Gpatch8, Gpc4, Gphn, Gpi1, Gpr146, Gprc5c, Grb7, Gsn, Gspt1, Gtf2a1, Gtf3c2, Gxylt1, H2ac25, H6pd, Habp2, Hand2, Hapstr1, Haus6, Hcfc1, Hdac5, Hdlbp, Heca, Hectd1, Helz, Herc1, Herpud1, Hes1, Hexd, Hif1an, Hipk2, Hira, Hivep3, Hmgcs2, Hnf1b, Hnrnpa0, Hnrnpa1, Hnrnpd, Hnrnpdl, Hnrnpul1, Hnrnpul2, Hoga1, Hook3, Hoxc8, Hps4, Hs6st1, Hsd17b6, Huwe1, Hykk, Ibtk, Ido2, Ift70b, Ift81, Igfbp5, Il1rap, Impact, Inafm1, Ino80d, Insr, Ip6k2, Ipmk, Irf2bp2, Itgav, Itih5, Jade1, Jmy, Kank1, Kansl3, Kat6a, Kat7, Kbtbd7, Kcna5, Kcnj8, Kctd20, Kctd6, Kdm2a, Kdm3a, Kdm5a, Kdm5c, Kdm7a, Kdr, Khdrbs1, Khnyn, Khsrp, Kif13a, Kif13b, Kif1b (PMID 28973697)
- Klb, Klf11, Klf12, Klf2, Klf7, Klf9, Klhl21, Klhl24, Kmt2a, Kmt2b, Kmt2d, Kmt2c, Kmt2e, Kmt5b, Kpna4, Kpna6, Ksr1, Ktn1, Kynu, Lactb2, Lama1, Lama3, Lamp2, Larp1, Larp4b, Larp7, Ldlrad4, Lemd3, Lgr4, Lin54, Lix1l, Lnpep, Lpcat3, Lpin2, Lpp, Lrit1, Lrp6, Lrrc8c, Lrwd1, Luc7l2, Luzp1, Macroh2a1, Magi1, Magi3, Maml1, Map2k5, Map3k2, Map3k20, Map3k4, Map4k5, Mapk8, Mapre2, Mapt, Marchf7, Mark2, Marveld2, Masp1, Mat2a, Mccc1, Mcm7, Mcu, Med12, Med13, Med13l, Mef2d, Meis2, Meox2, Metap2, Mettl14, Mfap1a, Mfge8, Mfhas1, Mga, Mgrn1, Mia3, Mier3, Mindy2, Mkrn1, Mllt6, Mmp15, Mn1, Mnt, Mob3b, Mocs1, Mon2, Mov10, Mpdz, Mphosph8, Msh3, Msi2, Msl1, Msl2, Mtdh, Mterf1a, Mtss1, Mtus1, Mtx3, Myct1, Myh10, Myh14, Myh9, Myo10, Myo18a, Mysm1, N4bp1, N4bp2, N4bp2l1, Naa16, Naa35, Naf1, Nbeal1, Nbr1, Nck1, Nucleolin, Ncoa1, Ncoa2, Ncoa3, Ncoa6, Ncor1, Ncor2, Ndrg1, Ndrg3, Ndst1, Ndst2, Nectin1, Nectin3, Nfat5, Nfatc1, Nfatc3, Nfia, Nfib, Nfix, Nfx1, Ngef, Nhlrc3, Nhsl3, Nipbl, Nol8, Npc1, Npr3, Nqo2, Nr1d1, Nr2c2, Nr2f2, Nr3c2, Nr4a2, Nr4a3, Nrarp, Nrp1, Nrp2, Nsd1 (PMID 28973697)
- Nsd3, Nt5dc3, Ntn1, Nuak1, Nucks1, Nudt21, Nufip2, Numa1, Nup58, Nxpe4, Ocln, Ocrl, Oga, Ogdh, Optn, Osgin1, Otud4, Otud7b, P2rx6, Pald1, Pan2, Pan3, Papss2, Pard3, Parp14, Particl, Parva, Patl1, Pbrm1, Pcbp4, Pcdh1, Pcdh12, Pcdhgc4, Pcif1, Pcmtd2, Pcsk5, Pdcd11, Pdcd2l, Pdcd6ip, Pdcd7, Pde2a, Pde7b, Pdgfb, Pdgfrb, Pdilt, Pdlim5, Pdpk1, Pdpr, Pds5a, Per3, Pgghg, Pggt1b, Phactr2, Phaf1, Phc3, Phf12, Phf2, Phf20l1, Phf21a, Phf3, Phf8, Phip, Phkb, Phlpp1, Pias1, Pigk, Pigl, Pik3ca, Pik3r4, Pim1, Pitpnc1, Pitrm1, Pknox1, Pkp4, Plaa, Pld1, Plekhf1, Plekhg3, Plekhm1, Plp1, Plpp3, Plxna2, Plxnd1, Pml, Pnisr, Podxl, Polr3a, Polr3b, Pot1a, Ppfibp2, Ppm1k, Ppp1r15a, Ppp1r15b, Ppp3ca, Ppp6r3, Praf2, PRAMEF7, Prdm2, Prelp, Prkd2, Prkd3, Prom1, Proser1, Prox1, Prpf39, Prpf4b, Prpf6, Prps1l3, Prrc2a, Prrc2b, Prrc2c, Ptbp3, Ptch1, Ptprb, Ptpre, Ptprf, Ptprg, Ptprk, Pum1, Pum2, Pura, Pwwp2a, Pwwp3a, Pxdn, Pxn, Qki, Qser1, Qtrt2, R3hdm1, Rab11b, Rab22a, Rab2a, Rab43, Rab6b, Rad50, Rad52, Rai14, Ralgapa2, Ramp3, Ranbp10, Rasgrp3, Rb1, Rbfox2, Rbl2, Rbm19, Rbm20, Rbm33, Rbm6, Rbms1, Rbms3 (PMID 28973697)
- Rbpj, Rcc2, Rcor1, Rcor3, Rell1, Reps1, Rere, Rest, Rev1, Rfc1, Rflna, Rftn1, Rfx1, Rfx7, Rgs16, Rgs4, Rhob, Rictor, Rif1, Riox1, Ripk4, Ripor1, Rlim, Rmnd5a, Rnf144b, Rnf169, Rnf216, Rnf217, Rnf225, Rnf26, Rnf44, Rnf6, Rnmt, Rora, Rpl14, Rprd1b, Rprd2, Rrbp1, Rsbn1, Rsf1, Rxra, S1pr3, Safb, Safb2, Samd8, Sap30, Sash1, Sbno1, Scaf11, Scaf8, Scaper, Scyl3, Sdc4, Sde2, Sec24a, Sec24b, Selenoi, Sema7a, Senp7, Serbp1, Serpina12, Serpina9, Serpind1, Setd1b, Setdb2, Sf1, Sf3a2, Sf3b1, Sf3b2, Sfmbt1, Sgpl1, Sh2d4a, Sh3bp5, Sh3d19, Sh3rf1, Shprh, Shroom1, Shroom2, Shroom4, Siah2, Sik1, Sik3, Sike1, Simc1, Sin3a, Sipa1l1, Sipa1l2, Six1, Skic2, Slc16a2, Slc19a2, Slc20a1, Slc22a23, Slc22a7, Slc23a2, Slc25a23, Slc25a30, Slc25a42, Slc29a1, Slc2a12, Slc2a9, Slc30a7, Slc38a2, Slc3a2, Slc66a1, Slc6a12, Slc7a2, Slc8b1, Slco4a1, Slf2, Slk, Slu7, Smad4, Smap2, Smarcc1, Smarcc2, Smc1a, Smc3, Smg6, Smg7, Smndc1, Snai2, Snrk, Snrnp70, Sntg2, Snx16, Snx27, Socs7, Sod3, Son, Sorbs1, Sos1, Sox4, Sox5, Sox6, Sox7, Sp1, Sparcl1, Spata13, Spata2l, Spen, Spred1, Sptbn2, Srpk2, Srrm1, Srrm2, Srsf4, Ssbp3, Ssh2, Stard4 (PMID 28973697)
- Stard5, Stat5b, Stk24, Sts, Stx4a, Sugp2, Sun2, Supt20, Supt6, Syncrip, Syne1, Syne2, Szt2, Tab3, Taf4, Tafa3, Tanc1, Taok1, Taok3, Tardbp, Tbc1d17, Tbc1d2b, Tbc1d30, Tbc1d4, Tbcel, Tbl1xr1, Tbpl1, Tcf20, Tcf24, Tcf4, Tcf7l1, Tcof1, Tcp11l2, Tex10, Tfap4, Tgfbr3, Tgoln1, Tgs1, Thbd, Thra, Thrap3, Tjp1, Tle1, Tle4, Tlk2, Tln1, Tmcc1, Tmcc3, Tmem186, Tmem204, Tmem41b, Tmpo, Tmx3, Tnfaip8l1, Tnks2, Tnpo1, Tnpo2, Tnrc18, Tnrc6a, Tnrc6b, Tnrc6c, Tob2, Tpcn1, Tpr, Tram2, Trib3, Trim26, Trim27, Trim33, Trim56, Trio, Trip12, Trpc3, Tsc1, Tshz1, Ttc28, Ttc38, Ttc39c, Tubgcp6, Tug1, Txnip, Txnl1, U2surp, Ubap2l, Ube2h, Ube2r2, Ube3a, Ube4b, Ubn1, Ubr4, Ugp2, Ulk1, Unc5b, Upf1, Upf2, Upf3b, Usp24, Usp6nl, Usp7, Utp15, Utp25, Utrn, Vcl, Vegfa, Vegfc, Vezf1, Vma21, Vps37a, Vwa8, Wac, Washc4, Wdfy3, Wdr26, Wdr33, Wdr81, Wdsub1, Wipf2, Wipi1, Wnk4, Wwc2, Wwox, Xpo5, Xpo6, Xrn1, Xrn2, Yeats2, Ylpm1, Ypel3, Ythdc1, Yy1, Zbtb10, Zbtb14, Zbtb16, Zbtb17, Zbtb20, Zbtb22, Zbtb34, Zbtb39, Zbtb4, Zbtb43, Zbtb44, Zbtb48, Zbtb8a, Zc2hc1a, Zc3h11a, Zc3h12c, Zc3h18, Zc3h4, Zcchc10, Zcchc14 (PMID 28973697)
- Zcchc3, Zcchc8, Zdhhc9, Zfand3, Zfhx3, Zfhx4, Zfp1, Zfp36l2, Zfp52, Zfp740, Zfp763, Zfp871, Zfp948, Zfyve26, Zhx3, Zkscan1, Zkscan7, Zkscan8, Zmym4, Zmynd8, Zfp142, Zfp143, Zfp148, ZNF25, Zfp647, ZNF292, ZNF362, Zfp367, ZNF395, ZNF397, Zkscan17, Zfp503, Zfp592, ZNF616, ZNF626, Zfp629, Zfp652, Zfp653, ZNF717, ZNF729, ZNF790, ZNF799, Znrf2, Zranb1, Zswim8, Zxdc, Zyg11b (PMID 28973697)
- Bfar, Bid, Birc3, Card6, Cd27, Cd5l, Fermt3, Gzma, Lta, Ly86, Myb, Pdcd2, Pdcd4, Plxnc1, Psd, Rassf2, Rassf5, Septin6, Serinc3, Sesn1, Sesn3, Shisa5, Slfn1, Sp110, Trp53inp1 (PMID 17569031)
- Adipoq, Ak2, Aoc3, Ap3s1, Cdkn2c, H2-T23, Hk2, Idh3g, Irx3, Nrip1, Orm1, Pemt, Pla2g6, Pparg, Rgs2, Scd1, Selenbp1, Sod2, Tst (PMID 12732648)
- Acadm, Ppara, Ucp2, Ucp3 (PMID 11056218)
- Ccl2, Cxcl2, Egr1, Il1b (PMID 12468449)
- Col1a1, Runx2, Tnfrsf11b, Tnfsf11 (PMID 16813520)
- Col1a2, Spp1, Vdr (PMID 19122273)
- Il6, Tnf (PMID 10807946)
- Acox1 (PMID 12920214)
- Ccnd1 (PMID 15610522)
- G6pc1 (PMID 11228057)
- Lep (PMID 10753628)
- Pnpla3 (PMID 12953171)

Troglitazone results in increased expression of mRNA:
- Aatk, Abca9, Abcb10, Abcc4, Abcg5, Abhd12, Acaa1a, Acaa1b, Accsl, Acnat1, Acot12, Acyp2, Adam12, Adamts12, Adora2a, Adra1a, Ak3, Akr1c13, AKR1C3, Alad, Aldh1l1, Aldh3a2, Alox5ap, Amotl2, Angptl4, Angptl8, Ankrd50, Anxa1, Ap5s1, Apod, Arhgdig, Arhgef9, Arsb, Art3, Arxes2, Asf1b, Atf3, Avpi1, Axl, B3galt2, B9d1, Bace2, Bgn, Bhlhb9, Btg3, Btnl9, C1ORF54, C1qa, C1qb, C1qc, C1qtnf12, C1ra, C1s1, C79685, Cacybp, Cars2, Casp8, Cbr2, Ccl6, Ccl8, Ccl9, Ccr5, Cd207, Cd209b, Cd209d, Cd209g, Cd248, Cd37, Cd55, Cd86, Ceacam9, Ces2g, Cflar, Cfp, Chchd6, Chp1, Chpt1, Chrna2, Chst11, Chst15, Cklf, Cks2, Cldn5, Clec10a, Clec3b, Clstn3, Cma1, Cmbl, Col1a1, Col1a2, Col5a1, Col5a2, Cox6b2, Cpa3, Creld2, Cry1, Csf1r, Ctsc, Ctsh, Ctsk, Cyp1b1, CYP2B6, CYP2C8, Cyp2e1, Cyp4a14, Cyp4v3, Dcn, Dcst2, Dct, Decr2, Def6, Dido1, Dlx4, Dnajb1, Dnajc22, Dtx2, Dtymk, Duoxa1, Dus2, Dynll1, Ecm1, Edar, Ehf, Emilin2, Enc1, Entpd5, Ephx2, Epor, Ermp1, F13a1, Fblim1, Fbln5, Fbn1, Fcer1g, Fcgr2b, Fcna, Fcrl2, Ffar2, Fgr, Flacc1, Fn1, Fnbp1, Fndc1, Folr2, Fst, Fstl1, G6pdx, G6pd2, Gal3st1, Gale (PMID 28973697)
- Galnt18, Gas7, Gde1, Gdf10, Gdf5, Ggta1, Glb1l2, Gnai1, Gng2, Golm1, Golm2, Golt1b, Gpat3, Gpr135, Gpr160, Ackr5, Gpx7, Gramd1b, Grb7, Gsta3, Gtf2ird1, H4c9, Hal, Hcar1, Hip1r, Hmgcs1, Hspa4l, Hspb1, Hspb8, Hspe1, Htr5a, Hyal2, Igfbp4, Igfbp6, Ighg, Ighg1, Il1r2, Il1rl1, Immt, Impact, Insc, Islr, Isoc1, Itgb1bp1, Kctd12, KIAA0040, Klf3, Klkb1, Krt36, Lats2, Lbhd1, Lgals1, Lhfpl2, Lhpp, Lox, Lrrc24, Lrrc28, Lrrc39, Ltc4s, Lum, Lyz1, Lzts1, Mab21l2, Man2b1, Manf, Mbnl2, Mbp, Mbtps1, Mccc2, Mchr1, Mcpt4, Mecr, Med13l, Med21, Met, Mfap5, Mgst1, Mgst2, Mgst3, Miat, Mlx, Mme, Mmp2, Mogat1, Mrap, Mrc1, MS4A6A, Mt1, Mthfr, Naa30, Nabp1, Napepld, Nat2, Nat8f5, Ncf1, Ndc1, Nid1, Nipal3, Nme6, Nme7, Nnmt, Nox4, Nphs1os, Nrip1, Nrxn1, Nt5e, Nudt1, Oaf, Ociad2, Ogn, Olfml2b, Ostc, Pak3, Pamr1, Pbld1, Pcolce, Pcolce2, Pcyt1b, Pdia3, Pdzk1ip1, Pepd, Pex6, Pf4, Pfkfb1, Pi16, Piga, Pigl, Pigp, Pigr, Pigt, Pla1a, Plekhf2, Pltp, Plvap, Pole4, Ppfia4, Ppil1, Ppl, Prelp, Prkcb, Prkcz, Proca1, Procr, Prph, Prss42, Pter, Qpct, Rad51d, Ran, Rap1b (PMID 28973697)
- Rarres2, Rasgrp2, Rbbp8, Rbis, Rbm4, Rbp7, Rcan1, Rdh16, Reep5, Retnla, Rnase4, Rpl13a, Rprd1a, Rreb1, RSPH3, Rusc2, S100a10, Scara3, Scd1, Sdf2l1, Sdk2, Sec61a1, Septin11, SERPINB1, Serpinf1, Serping1, Sertad1, Sfrp2, Sgk1, Sgk2, Sh3pxd2a, Shmt1, Slc10a2, Slc16a5, Slc17a2, Slc19a1, Slc22a5, Slc25a25, Slc2a1, Slc4a11, Slc7a10, Slc7a7, Slc9a9, Slit3, Smad6, Smco4, Snap23, Snhg11, Snn, Snrpd1, Snx21, Sox6os, Spc24, Spryd7, Srpx, Stk17b, Sulf2, Svep1, Tbc1d31, Tdrp, Ten1, Tfrc, Them7, Thrsp, Timp2, Tm6sf1, Tmcc3, Tmed3, Tmed7, Tmem120a, Tmem176a, Tmem45b, Tmem69, Tmem82, Tmem86a, Tmem98, Tnfaip8l2, Tomm20, Tor3a, Tpk1, Tpmt, Tpsab1, Tpst1, Trim2, Trpv4, Ttc19, Tyrobp, Uap1l1, Ube2g2, Ube2w, Ube4a, Ubfd1, Ugdh, Vcan, Vil1, Vnn1, Wdr6, Wfdc17, Xrcc3, Ykt6, Zbtb32, Zbtb5, Zfand2a, Zfr, ZNF616, Zfp668, Zfp703, Znhit3, Zscan12 (PMID 28973697)
- Acox1, Acsl1, Aqp7, Arl4a, Cebpa, Cebpb, Cidec, Cpt2, Dbi, Dgat1, Dhrs3, Fabp5, Fosl1, Hipk2, Hipk3, Hsd17b4, Lama4, Lipe, Nfs1, Pck1, Plin4, Qki, Rasd1, Scarb1, Stat1, Taldo1 (PMID 12732648)
- Acvrl1, Angpt2, Ccnd1, Cdkn1a, Col18a1, Dll4, Efnb2, Flt1, Fos, Frk, Gja4, Hras, Jun, Kdr, Map4k4, Ndrg4, Notch3, Rasip1, Spred3, Spry4, Tbx3, Tek, Tgfb2, Vegfc, Vegfd (PMID 17569031)
- Ager, Bcl2l1, Cxcl1, Cxcl2, Foxp3, Hmox1, Il10, Il6, Jak2, Mcl1, Ptpn2, S100a8, S100a9, Socs1, Socs3, Stat3, Timp1, Vcam1 (PMID 31294483)
- Cebpg, Rxra, Slc2a4 (PMID 24559133)
- Cd36, Ucp2 (PMID 11089532)
- Cfd, Vdr (PMID 19122273)
- Fabp4, Sorbs1 (PMID 10871190)
- Fasn, Srebf1 (PMID 22953781)
- Nr4a1, Nr4a3 (PMID 17785466)
- Cpt1b (PMID 12920214)
- Cyp1a1 (PMID 18308446)
- Lpl (PMID 10233209)
- Pparg (PMID 11113387)
- Ppargc1a (PMID 16513826)
- Ptgs2 (PMID 16446079)
- Ucp3 (PMID 10909982)
- Vegfa (PMID 11334422)

Troglitazone results in increased expression of protein:
- Acad8, Acadm, Aldh2, Aldh7a1, Cat, Clpp, Cps1, Hacl1, Hadh, Hibch, Hmgcs2, Hspa8, Hspa9, Lonp1, Oat, Otc, pc, Sardh, Sod2, Txn2, Uox, Uqcrc1, Vdac1 (PMID 18495193)
- Lpl (PMID 10233209)
- Nr2f2 (PMID 12920214)
- Pparg (PMID 11752099)
- Ptgs2 (PMID 16446079)
- Slc2a1 (PMID 8895337)

Troglitazone results in decreased expression of protein:
- Acaa1a, Aco2, Acox1, Atp5f1b, Cat, Chdh, Cps1, Ctsb, Dmgdh, Ethe1, Hacl1, Uox (PMID 18495193)
- Ccnd1, Cdk2, Cdk4 (PMID 15610522)
- Egr1 (PMID 12468449)
- Vegfa (PMID 18599600)

Troglitazone results in increased activity of protein:
- Casp3 (PMID 17363128)
- Cyp1a1 (PMID 18308446)
- Pparg (PMID 11683414)

Troglitazone results in decreased expression of:
- Ctnnb1, Nos2, Ptgs2 (PMID 15892897)

Troglitazone results in increased secretion of protein:
- Adipoq (PMID 17452443)
- Hmgb1 (PMID 31294483)

Troglitazone results in increased expression of:
- Igf1 (PMID 21937740)
- Mir122 (PMID 31294483)

Troglitazone results in decreased susceptibility to protein:
- Il6 (PMID 7956951)
- Tnf (PMID 11911853)

Troglitazone results in increased expression of protein modified form:
- Mapk1, Mapk3 (PMID 16446079)

Troglitazone results in decreased secretion of protein:
- Cfd (PMID 17452443)

Troglitazone results in decreased activity of protein:
- Mpo (PMID 12468449)

Troglitazone results in decreased methylation of promoter:
- Pparg (PMID 24559133)

Troglitazone results in increased phosphorylation of protein:
- Stat3 (PMID 31294483)

Troglitazone affects the expression of mRNA:
- Ucp3 (PMID 12920214)

Interactions in context:
- [Troglitazone results in increased expression of NR2F2 protein] which results in decreased expression of ACOX1 mRNA (PMID 12920214)
- [Urethane co-treated with Troglitazone] results in increased expression of ANGPT2 mRNA (PMID 18465119)
- [Troglitazone co-treated with Buthionine Sulfoximine] results in increased expression of CCL2 mRNA (PMID 31294483)
- Troglitazone promotes the reaction [Capsaicin results in decreased secretion of CCL2 protein] (PMID 17719033)
- [Urethane co-treated with Troglitazone] results in increased expression of CCND1 mRNA (PMID 18465119)
- tanshinone inhibits the reaction [Troglitazone results in increased expression of CD36 mRNA] (PMID 20854809)
- Troglitazone inhibits the reaction [tanshinone results in decreased expression of CD36 mRNA] (PMID 20854809)
- [Troglitazone results in increased activity of PPARG protein] which results in increased expression of CD36 mRNA (PMID 11089532)
- benzyloxycarbonylleucyl-leucyl-leucine aldehyde inhibits the reaction [Troglitazone results in decreased expression of CDK2 protein] (PMID 15610522)
- Troglitazone results in increased degradation of and results in increased ubiquitination of CDK2 protein (PMID 15610522)
